Reaction catalysed:
- glutathione = L-cysteinylglycine + 5-oxo-L-proline
Rhea reactions: glutathione = L-cysteinylglycine + 5-oxo-L-proline (RHEA:47724)
Cofactors recorded on its proteins: Mn(2+) (2)

Swiss-Prot proteins (16 in 11 organisms):
- Arabidopsis thaliana (Mouse-ear cress): GGCT2 (Q84MC1), GGCT2 (Q84QC1)
- Bos taurus (Bovine): CHAC2 (Q0IIH4)
- Danio rerio (Zebrafish) (Brachydanio rerio): chac1 (Q5SPB6), chac2 (Q4KMJ1)
- Escherichia coli (strain K12): chaC (P39163)
- Gallus gallus (Chicken): chac2 (Q5ZI66)
- Homo sapiens (Human): CHAC1 (Q9BUX1), CHAC2 (Q8WUX2)
- Mus musculus (Mouse): Chac1 (Q8R3J5), Chac2 (Q9CQG1)
- Rattus norvegicus (Rat): Chac1 (B3STU3), Chac2 (Q641Z5)
- Saccharomyces cerevisiae (strain ATCC 204508 / S288c) (Baker's yeast): GCG1 (P32656)
- Schizosaccharomyces pombe (strain 972 / ATCC 24843) (Fission yeast): SPBC31F10.03 (P87305)
- Xenopus laevis (African clawed frog): chac2 (Q5PPV4)

This is EC 4.3.2.7, glutathione-specific gamma-glutamylcyclotransferase.
Other names: gamma-glu-GCG
Class: Lyases (EC 4.-.-.-) > Carbon-nitrogen lyases (EC 4.3.-.-) > Lyases acting on amides, amidines, etc (EC 4.3.2.-)
Comments:
- The enzyme, found in bacteria, fungi and animals, is specific for glutathione (cf. EC 4.3.2.9).
- The enzyme acts as a cyclotransferase, cleaving the amide bond via transamidation using the alpha-amine of the L-glutamyl residue, releasing it as the cyclic 5-oxo-L-proline.
